MEX67 (SGD:S000006090)
Organism: Saccharomyces cerevisiae S288C
Type: Gene Ontology causal activity model

Annotated activities:
- MEX67 has RNA binding [direct assay: PMID 12524544]
- MEX67 has U1 snRNA binding [direct assay: PMID 31189105]
- MEX67 has U2 snRNA binding [direct assay: PMID 31189105]
- MEX67 has U4 snRNA binding [direct assay: PMID 31189105]
- MEX67 has U5 snRNA binding [direct assay: PMID 31189105]
- MEX67 has U6 snRNA binding [direct assay: PMID 31189105]
- MEX67 has mRNA binding [high throughput direct assay: PMID 23222640]
- MEX67 acts in ribosomal small subunit export from nucleus [mutant phenotype: PMID 22956913]
- MEX67 acts in poly(A)+ mRNA export from nucleus [mutant phenotype: PMID 27385342]
- MEX67 acts in ribosomal large subunit export from nucleus [mutant phenotype: PMID 31439809]
- MEX67 acts in mRNA export from nucleus [mutant phenotype: PMID 10722667]
- MEX67 has porin activity [direct assay: PMID 31753862]
Other statements:
- MEX67 (located in cytoplasm) [direct assay: PMID 10684247]
- MEX67 (located in nucleus) [direct assay: PMID 10684247]
- MEX67 (part of nuclear RNA export factor complex) [physical interaction: PMID 9774696]
- MEX67 (part of nuclear pore) [direct assay: PMID 31753862]